Ortholog: transferase CAF17, mitochondrial
KEGG ortholog K22073
Symbol: IBA57
EC: 2.1.-.-

Diseases
- Hereditary spastic paraplegia (H00266)
- Multiple mitochondrial dysfunctions syndrome (H01894)

Functional classification
- KEGG Orthology (KO) > Brite Hierarchies > Protein families: genetic information processing > Mitochondrial biogenesis
- Mitochondrial biogenesis > Mitochondrial quality control factors > Regulator of mitochondrial biogenesis > Proteins involved in Fe-S cluster biogenesis

Genes in model organisms
- Homo sapiens (human): IBA57
- Mus musculus (house mouse): Iba57
- Drosophila melanogaster (fruit fly): CG8043
- Caenorhabditis elegans (nematode): F39H2.3
- Saccharomyces cerevisiae (budding yeast): IBA57
- Arabidopsis thaliana (thale cress): AT4G12130
- Rattus norvegicus (rat): Iba57
- Danio rerio (zebrafish): iba57
- Schizosaccharomyces pombe (fission yeast): iba57
- Oryza sativa japonica (Japanese rice): 4340033

References
- Lossos A et al. Fe/S protein assembly gene IBA57 mutation causes hereditary spastic paraplegia. Neurology 84:659-67 (2015) doi:10.1212/WNL.0000000000001270
